Reaction: H2O + 1D-myo-Inositol 1,4-bisphosphate <-> Phosphate + myo-Inositol 4-phosphate (SABIO-RK)

Bos taurus: inositol-1,4-bisphosphate 1-phosphatase (EC 3.1.3.57), INPP1 (P21327). Source: Inositol polyphosphate 1-phosphatase from calf brain. Purification and inhibition by Li+, Ca2+, and Mn2+ (PMID 2824473).
  1D-myo-Inositol 1,4-bisphosphate + H2O => myo-Inositol 4-phosphate + Phosphate; tissue brain; rate law Michaelis-Menten; pH 7.5, 37 °C; Vmax 0.000125 mol s^-1 g^-1, concentration(1D-myo-Inositol 1,4-bisphosphate) 0 to 2e-05 M, concentration(unknown compound) 1.1e-05 mg/ml, Km(1D-myo-Inositol 1,4-bisphosphate) 4.2e-06 ± 2.5e-06 M
  H2O + 1D-myo-Inositol 1,4-bisphosphate => myo-Inositol 4-phosphate + Phosphate; tissue brain; activated by Mg2+; rate law Hill Cooperativity; pH 7.5, 37 °C; concentration(Mg2+) 5e-05 to 0.0005 M, S_half(Mg2+) 0.0003 M, Hill coefficient(Mg2+) 1.9, concentration(unknown compound) 8.6e-05 mg/ml, concentration(1D-myo-Inositol 1,4-bisphosphate) 2e-05 M
  H2O + 1D-myo-Inositol 1,4-bisphosphate => myo-Inositol 4-phosphate + Phosphate; tissue brain; inhibited by Ca2+; IC50(Ca2+) 6e-06 M, concentration(Enzyme) 8.6e-05 mg/ml, concentration(1D-myo-Inositol 1,4-bisphosphate) 2e-05 M, concentration(Ca2+) 1e-06 to 0.001 M
  1D-myo-Inositol 1,4-bisphosphate + H2O => myo-Inositol 4-phosphate + Phosphate; tissue brain; inhibited by Mn2+; concentration(Mn2+) 1e-06 to 0.001 M, IC50(Mn2+) 6e-06 M, concentration(1D-myo-Inositol 1,4-bisphosphate) 2e-05 M, concentration(Enzyme) 8.6e-05 mg/ml
  1D-myo-Inositol 1,4-bisphosphate + H2O => myo-Inositol 4-phosphate + Phosphate; tissue brain; inhibited by Li+; rate law Uncompetitive inhibition; pH 7.5, 37 °C; concentration(1D-myo-Inositol 1,4-bisphosphate) 1e-06 to 8e-06 M, concentration(Li+) 0 to 0.03 M, concentration(unknown compound) 1.1e-05 mg/ml, Ki(Li+) 0.006 M
  1D-myo-Inositol 1,4-bisphosphate + H2O => myo-Inositol 4-phosphate + Phosphate; tissue brain; inhibited by Li+; rate law Uncompetitive inhibition; pH 7.5, 37 °C; concentration(unknown compound) 1.1e-05 mg/ml, Ki(Li+) 0.006 M, concentration(Li+) 0 to 0.03 M, concentration(1D-myo-Inositol 1,4-bisphosphate) 1e-06 to 8e-06 M
Escherichia coli: 3'(2'),5'-bisphosphate nucleotidase (EC 3.1.3.7), cysQ (P22255). Source: Cloning and characterization of a mammalian lithium-sensitive bisphosphate 3'-nucleotidase inhibited by inositol 1,4-bisphosphate (PMID 10224133).
  H2O + 1D-myo-Inositol 1,4-bisphosphate => myo-Inositol 4-phosphate + Phosphate; cofactor Mg2+; recombinant; pH 7.5, 37 °C; Km(1D-myo-Inositol 1,4-bisphosphate) 0.0012 M, kcat/Km(1D-myo-Inositol 1,4-bisphosphate) 2000 M^-1 s^-1, concentration(Mg2+) 0.003 M
Mus musculus: 3'(2'),5'-bisphosphate nucleotidase (EC 3.1.3.7), Bpnt1 (Q9Z0S1). Source: Cloning and characterization of a mammalian lithium-sensitive bisphosphate 3'-nucleotidase inhibited by inositol 1,4-bisphosphate (PMID 10224133).
  1D-myo-Inositol 1,4-bisphosphate + H2O => Phosphate + myo-Inositol 4-phosphate; cofactor Mg2+; rate law Michaelis-Menten; recombinant; pH 7.5, 37 °C; Km(1D-myo-Inositol 1,4-bisphosphate) 0.000113 M, concentration(1D-myo-Inositol 1,4-bisphosphate) 0 to 0.00015 M, concentration(Mg2+) 0.003 M, kcat/Km(1D-myo-Inositol 1,4-bisphosphate) 4.6e+04 to 6e+04 M^-1 s^-1, Vmax 0.0001833 mol s^-1 g^-1
  1D-myo-Inositol 1,4-bisphosphate + H2O => myo-Inositol 4-phosphate + Phosphate; tissue kidney; cofactor Mg2+; rate law Michaelis-Menten; pH 7.5, 37 °C; concentration(1D-myo-Inositol 1,4-bisphosphate) 0 to 0.00015 M, Vmax 0.0001333 mol s^-1 g^-1, Km(1D-myo-Inositol 1,4-bisphosphate) 0.00013 M, kcat/Km(1D-myo-Inositol 1,4-bisphosphate) 3.4e+04 M^-1 s^-1, concentration(Mg2+) 0.003 M
  H2O + 1D-myo-Inositol 1,4-bisphosphate => myo-Inositol 4-phosphate + Phosphate; inhibited by Li+; cofactor Mg2+; rate law Uncompetitive inhibition; recombinant; pH 7.5, 37 °C; concentration(Mg2+) 0.003 M, Ki(Li+) 0.00054 M
Rattus norvegicus: inositol-1,4-bisphosphate 1-phosphatase (EC 3.1.3.57). Source: Dephosphorylation of 1D-myo-inositol 1,4-bisphosphate in rat liver (PMID 2848493).
  H2O + 1D-myo-Inositol 1,4-bisphosphate => myo-Inositol 4-phosphate + Phosphate; tissue liver; pH 7.2, 37 °C; Km(1D-myo-Inositol 1,4-bisphosphate) 1.78e-05 ± 3.3e-06 M
  H2O + 1D-myo-Inositol 1,4-bisphosphate => Phosphate + myo-Inositol 4-phosphate; tissue liver; inhibited by Li+; rate law Mixed inhibition; pH 7.2, 37 °C; concentration(Li+) 1e-06 to 0.0001 M, IC50(Li+) 0.01 M, concentration(1D-myo-Inositol 1,4-bisphosphate) 0.0001 M, Ki(Li+) 0.008 M
  H2O + 1D-myo-Inositol 1,4-bisphosphate => Phosphate + myo-Inositol 4-phosphate; tissue liver; inhibited by Li+; concentration(1D-myo-Inositol 1,4-bisphosphate) 1e-08 M, concentration(Li+) 1e-06 to 0.0001 M, IC50(Li+) 0.1 M
  H2O + 1D-myo-Inositol 1,4-bisphosphate => myo-Inositol 4-phosphate + Phosphate; tissue liver; unimolecular rate constant 0.44 ± 0.04 s^-1, concentration(1D-myo-Inositol 1,4-bisphosphate) 1e-08 to 5e-08 M
Rattus norvegicus: inositol-1,4-bisphosphate 1-phosphatase (EC 3.1.3.57). Source: D-myo-inositol (1,4)-bisphosphate 1-phosphate. Partial purification from rat liver and characterization (PMID 3039989).
  1D-myo-Inositol 1,4-bisphosphate + H2O => myo-Inositol 4-phosphate + Phosphate; tissue liver; rate law Michaelis-Menten; pH 7.5, 37 °C; Vmax 8.7e-07 mol s^-1 g^-1, Km(1D-myo-Inositol 1,4-bisphosphate) 9e-07 M, concentration(1D-myo-Inositol 1,4-bisphosphate) 0 to 2e-05 M
Rattus norvegicus: inositol-1,4-bisphosphate 1-phosphatase (EC 3.1.3.57). Source: Pathways of dephosphorylation of 1-D-myo-inositol 1,4,5-trisphosphate in GH3 pituitary tumor cells (PMID 8392378).
  1D-myo-Inositol 1,4-bisphosphate + H2O => myo-Inositol 4-phosphate + Phosphate; tissue GH3 cell; activated by Mg2+; rate law Michaelis-Menten; pH 7.2, 37 °C; Km(1D-myo-Inositol 1,4-bisphosphate) 4e-06 M, concentration(Mg2+) 0.004 M, Vmax 2.5e-08 mol s^-1 g^-1
  1D-myo-Inositol 1,4-bisphosphate + H2O => Phosphate + myo-Inositol 4-phosphate; tissue GH3 cell; activated by Mg2+; inhibited by Li+; IC50(Li+) 0.01 M, concentration(1D-myo-Inositol 1,4-bisphosphate) 3e-06 M, concentration(Mg2+) 0.004 M
Rattus norvegicus: 3'(2'),5'-bisphosphate nucleotidase (EC 3.1.3.7), Bpnt1 (Q9Z1N4). Source: A novel mammalian lithium-sensitive enzyme with a dual enzymatic activity, 3'-phosphoadenosine 5'-phosphate phosphatase and inositol-polyphosphate 1-phosphatase (PMID 10347153).
  H2O + 1D-myo-Inositol 1,4-bisphosphate => Phosphate + myo-Inositol 4-phosphate; cofactor Mg2+; recombinant; pH 8, 30 °C; Km(1D-myo-Inositol 1,4-bisphosphate) 2e-07 ± 1e-07 M, concentration(Mg2+) 0.001 M, Vmax 6.333e-06 mol s^-1 g^-1, concentration(1D-myo-Inositol 1,4-bisphosphate) 5.5e-08 to 5e-07 M
Saccharomyces cerevisiae: 3'(2'),5'-bisphosphate nucleotidase (EC 3.1.3.7), MET22 (P32179). Source: Cloning and characterization of a mammalian lithium-sensitive bisphosphate 3'-nucleotidase inhibited by inositol 1,4-bisphosphate (PMID 10224133).
  1D-myo-Inositol 1,4-bisphosphate + H2O => myo-Inositol 4-phosphate + Phosphate; cofactor Mg2+; recombinant; pH 7.5, 37 °C; concentration(Mg2+) 0.003 M, Km(1D-myo-Inositol 1,4-bisphosphate) 0.00043 M, kcat/Km(1D-myo-Inositol 1,4-bisphosphate) 1e+04 M^-1 s^-1